A pathway in Homo sapiens.

Interactions:
- KE1486: Binding of substrate, endocytic receptor leads to KE831: Disturbance, Lysosomal function
- KE831: Disturbance, Lysosomal function -- [Autophagy]
- KE831: Disturbance, Lysosomal function leads to KE898: Disruption, Lysosome
- KE898: Disruption, Lysosome -- [Autophagy]
- KE898: Disruption, Lysosome leads to KE709: Increase, Cytotoxicity (renal tubular cell)
- KE709: Increase, Cytotoxicity (renal tubular cell) -- [Apoptosis modulation and signaling]
- KE709: Increase, Cytotoxicity (renal tubular cell) -- [Host-pathogen interaction of human coronaviruses - apoptosis]
- KE709: Increase, Cytotoxicity (renal tubular cell) leads to KE814: Occurrence, Kidney toxicity

This is the pathway: Receptor mediated endocytosis and lysosomal overload leading to kidney toxicity
Homo sapiens pathway, WikiPathways WP5690
Classified as: kidney disease pathway; kidney tubule cell

Molecular Adverse Outcome Pathway for AOP 257, "Receptor mediated endocytosis and lysosomal overload leading to kidney toxicity". Key Event nodes and the relationships between them are from AOP-Wiki RDF 97191db (2026-08-01); the green pathway nodes are the molecular pathways mapped to each Key Event and approved in the molAOP Builder (snapshot 2026-08-13).

Linked pathways: Host-pathogen interaction of human coronaviruses - apoptosis; Autophagy; Apoptosis modulation and signaling
Notes on components:
- [Host-pathogen interaction of human coronaviruses - apoptosis]: molAOP Builder mapping: medium confidence, responsive connection; assessment relationship=None, basis=None, specificity=None, coverage=None; approved 2026-02-25T12:29:07.474042
- [Autophagy]: molAOP Builder mapping: medium confidence, causative connection; assessment relationship=None, basis=None, specificity=None, coverage=None; approved 2026-04-12T16:59:59.791602
- [Autophagy]: molAOP Builder mapping: medium confidence, causative connection; assessment relationship=None, basis=None, specificity=None, coverage=None; approved 2026-07-29T17:44:57.665034
- [Apoptosis modulation and signaling]: molAOP Builder mapping: high confidence, responsive connection; assessment relationship=responsive, basis=likely, specificity=includes, coverage=keysteps; approved 2026-08-11T11:47:32.632106
References:
- Martens M et al. (2022) Providing Adverse Outcome Pathways from the AOP-Wiki in a Semantic Web Format to Increase Usability and Accessibility of the Content Appl In Vitro Toxicol. PMID 35388368
- Martens M et al. (2018) Introducing WikiPathways as a Data-Source to Support Adverse Outcome Pathways for Regulatory Risk Assessment of Chemicals and Nanomaterials Front Genet. PMID 30622555